Danshen-Gegen
Rattus norvegicus, Comparative Toxicogenomics Database, MeSH C568783

Danshen-Gegen results in increased expression of mRNA:
- Cyp1a1, Cyp2b1 (PMID 24832110)
